MNXR153634: Fucosyltransferase 3 (galactoside 3(4)-L-fucosyltransferase, Lewis blood group included) 1

Reaction: GDP (MNXM1103285) + alpha-Fuc-(1->4)-[beta-Gal-(1->3)]-beta-GlcNAc-(1->3)-beta-Gal-(1->4)-beta-Glc-(1->1')-Cer (MNXM41297) = GDP-L-fucose (MNXM1364175) + Lc4Cer (MNXM728041)
Not balanced or not checked.
Compounds:
- GDP (MNXM1103285; chebi:58189), C10H12N5O11P2, charge -3, SMILES NC1=NC2=C(N=CN2[C@@H]2O[C@H](COP(=O)([O-])OP(=O)([O-])[O-])[C@@H](O)[C@H]2O)C(=O)N1
- alpha-Fuc-(1->4)-[beta-Gal-(1->3)]-beta-GlcNAc-(1->3)-beta-Gal-(1->4)-beta-Glc-(1->1')-Cer (MNXM41297; chebi:28246)
- GDP-L-fucose (MNXM1364175; chebi:17009), C16H25N5O15P2, charge 0, SMILES C[C@@H]1OC(OP(=O)(O)OP(=O)(O)OC[C@H]2O[C@@H](N3C=NC4=C3N=C(N)NC4=O)[C@H](O)[C@@H]2O)[C@@H](O)[C@H](O)[C@@H]1O
- Lc4Cer (MNXM728041; biggM:galacglcgalgluside_cho)
EC numbers: 2.4.1.65 (3-galactosyl-N-acetylglucosaminide 4-alpha-L-fucosyltransferase)

The same reaction in each source database:
- BiGG FUT31g_cho (Fucosyltransferase 3 (galactoside 3(4)-L-fucosyltransferase, Lewis blood group included) 1): GDP C10H12N5O11P2 + H+ + Lea glycolipid = GDP-L-fucose + Lc4Cer
